One subsystem of iECs_1301, a genome-scale metabolic model of Escherichia coli O157:H7 str. Sakai: 4 reactions and 4 genes.

1. Glyoxalate carboligase, EC 4.1.1.47
   2 Glyoxylate + H+ => 2-Hydroxy-3-oxopropanoate + CO2  (cytosol)
   Genes: ECs0568

2. Glycerate kinase, EC 2.7.1.31
   ATP + (R)-Glycerate => 3-Phospho-D-glycerate + ADP + H+  (cytosol)
   Genes: ECs0576

3. Glycolate dehydrogenase (NAD), EC 1.1.1.79, 1.1.1.26, 1.1.1.29
   Glyoxylate + H+ + NADH => Glycolate + NAD+  (cytosol)
   Genes: ECs4438 or ECs1410

4. Glycolate dehydrogenase (NADP), EC 1.1.1.79
   Glyoxylate + H+ + NADPH => Glycolate + NADP+  (cytosol)
   Genes: ECs1410 or ECs4438

Genes: ECs0568, ECs0576, ECs4438, ECs1410

Subsystem: Glyoxylate Metabolism